# Stress-activated signalling pathways: high osmolarity 1469654356 (PW002970)

Organism: Saccharomyces cerevisiae S288C
Source: YMDB

## Proteins
MAP kinase kinase PBS2 (PBS2, YJL128C, P08018); Cell division control protein 24 (CDC24, YAL041W, P11433); Cell division control protein 42 (CDC42, YLR229C, P19073); Serine/threonine-protein kinase STE11 (STE11, YLR362W, P23561); Protein STE50 (STE50, YCL032W, P25344); Serine/threonine-protein kinase SSK22 (SSK22, YCR073C, P25390); Signaling mucin MSB2 (MSB2, YGR014W, P32334); Osmosensing histidine protein kinase SLN1 (SLN1, YIL147C, P39928); High osmolarity signaling protein SHO1 (SHO1, YER118C, P40073); Signaling mucin HKR1 (HKR1, YDR420W, P41809); Serine/threonine-protein kinase CLA4 (CLA4, YNL298W, P48562); MAP kinase kinase kinase SSK2 (SSK2, YNR031C, P53599); Serine/threonine-protein kinase STE20 (STE20, YHL007C, Q03497); Protein OPY2 (OPY2, YPR075C, Q06810); Osmolarity two-component system protein SSK1 (SSK1, YLR006C, Q07084); Phosphorelay intermediate protein YPD1 (YPD1, YDL235C, Q07688)

## Metabolites
phosphate